MetaCyc pathway: L-glutamine degradation II

1 reaction in ModelSEED biochemistry, ordered through shared intermediates.

1. rxn00085 | L-Glutamate:NADP+ oxidoreductase (transaminating) | NADP + 2 L-Glutamate <=> NADPH + 2-Oxoglutarate + L-Glutamine + H+ | EC 1.4.1.13; dG'0 11.6 +/- 1.6 kcal/mol (dGPredictor)

Classes: L-glutamine Degradation; Ammonia Assimilation; L-glutamate Biosynthesis; L-glutamine Biosynthesis; Nitrogen Compound Metabolism; Proteinogenic Amino Acid Biosynthesis; Inorganic Nutrient Metabolism; Amino Acid Biosynthesis; Proteinogenic Amino Acid Degradation; Amino Acid Degradation; Metabolic Clusters; Degradation/Utilization/Assimilation

Contained in: ammonia assimilation cycle III; L-glutamate and L-glutamine biosynthesis